Pathway figure: Apoptosis, necroptosis, and pyroptosis induced by HVEPs
Paper: High-voltage electrical pulses for pancreatic cancer treatment in the era of precision medicine. Wenyuan Ma, et al. Int J Surg. 2026 Jan;112(1). PMC12825712, F2
Text mining of the figure suggests these Homo sapiens genes: TNF, MLKL, TRADD, FAS, FADD, GSDMD, BID, RIPK1, RIPK3, NLRP3

Caption: Apoptosis, necroptosis, and pyroptosis induced by HVEPs. Apoptosis, necroptosis, and pyroptosis are recognized as the primary programmed cell death pathways induced by HVEPs. Apoptosis has traditionally been viewed as the dominant mechanism, evidenced by significantly increased levels of cleaved/active caspases-3, -7, and -9 post-HVEPs. Pyroptosis, a regulated inflammatory cell death pathway dependent on cysteine proteases (caspases), involves caspase-1 (or −4, −5, −11) activation within the inflammasome. Necroptosis, another regulated pathway, is typically initiated by RIPK3 activation, which subsequently phosphorylates the key effector MLKL. Abbreviations: DAMP, damage-associated molecular pattern; TNF-α, tumor necrosis factor-α. Created with MedPeer (medpeer.Cn). (Fig. 2 belongs to the HVEPs modulates cell fate decisions section.)
